Airway inflammation
Key event 2086, AOP-Wiki

Level of organisation: Organ

Part of:
- AOPs of amorphous silica nanoparticles: ROS-mediated oxidative stress increased respiratory dysfunction and diseases. (AOP 481, as key event)